1-(9Z,12Z-octadecadienoyl)-2-(9Z,12Z,15Z-octadecatrienoyl)-sn-glycero-3-phosphate (cpd25130) in ModelSEED biochemistry

formula C39H65O8P, charge -2, mass 694.0; SMILES CC/C=C\C/C=C\C/C=C\CCCCCCCC(=O)O[C@H](COC(=O)CCCCCCC/C=C\C/C=C\CCCCC)COP(=O)([O-])[O-]; InChIKey AQTVREATJUABJU-IOXPMDAXSA-L

Synonyms: 1-18:2-2-18:3-phosphatidate; 1-18:2-2-18:3-phosphatidic acid; 18:2-18:3-PA

MetaCyc CPD-8273

Formed in:
- H2O [inside] + ATP [inside] + 1-(9Z,12Z-octadecadienoyl)-2-(9Z,12Z,15Z-octadecatrienoyl)-sn-glycero-3-phosphate [inside] => ADP [inside] + Phosphate [inside] + H+ [inside] + 1-(9Z,12Z-octadecadienoyl)-2-(9Z,12Z,15Z-octadecatrienoyl)-sn-glycero-3-phosphate [outside] (rxn18237, EC 3.6.3.1)